Sh2d1b1 (MGI:MGI:1349420)
GO-CAM causal activity model. Organism: Mus musculus.

Annotated activities:
- Sh2d1b1 acts causally upstream of or within peptidyl-tyrosine phosphorylation (occurs in natural killer cell) [direct assay: PMID 16127454]
- Sh2d1b1 acts causally upstream of or within positive regulation of peptidyl-tyrosine phosphorylation [direct assay: PMID 16425036]
- Sh2d1b1 acts causally upstream of or within negative regulation of natural killer cell mediated cytotoxicity [mutant phenotype: PMID 16127454]
- Sh2d1b1 acts causally upstream of or within natural killer cell inhibitory signaling pathway (occurs in natural killer cell) [mutant phenotype: PMID 16127454]
- Sh2d1b1 acts causally upstream of or within negative regulation of type II interferon production [mutant phenotype: PMID 16127454]
- Sh2d1b1 acts causally upstream of or within positive regulation of natural killer cell mediated cytotoxicity [genetic interaction: PMID 19648922, PMID 20962259]
- Sh2d1b1 acts causally upstream of or within negative regulation of peptidyl-tyrosine phosphorylation [mutant phenotype: PMID 16127454]
- Sh2d1b1 has phosphotyrosine residue binding [direct assay: PMID 9000139]
- Sh2d1b1 has protein binding; input Fgr [physical interaction: PMID 16425036]
- Sh2d1b1 has protein binding; input Lck [physical interaction: PMID 16425036]
- Sh2d1b1 has protein binding; input Slamf1 [physical interaction: PMID 16425036]
- Sh2d1b1 has protein binding; input Lyn [physical interaction: PMID 16425036]
- Sh2d1b1 has protein binding; input Hck [physical interaction: PMID 16425036]
- Sh2d1b1 has protein binding; input Fyn [physical interaction: PMID 16425036]
- Sh2d1b1 has protein binding; input Cd244a; occurs in natural killer cell [physical interaction: PMID 16127454]